CTLA-4-Mediated regulation of early costimulatory checkpoints in osteosarcoma
Immunotherapy and postoperative bone defect repair strategies based on osteosarcoma tumor microenvironment characteristics: balancing antitumor effects and promotion of bone regeneration. Qiang Guo, et al. Regen Biomater. 2026;13(NA). PMC13192417, F4

CTLA-4-Mediated regulation of early costimulatory checkpoints in osteosarcoma. CTLA-4 competes with CD28 for CD80/CD86 on antigen-presenting cells, weakening TCR-driven costimulatory signaling; it can also remove CD80/CD86 from the APC surface via trans-endocytosis. In addition, CTLA-4 recruits SHIP2 to inhibit the PI3K/AKT pathway, maintaining T cells in a hyporesponsive state. Tregs, which express high levels of CTLA-4, use these mechanisms to suppress peripheral immunity and sustain immune tolerance, a process that can be exploited for tumor immune evasion. Created with BioGDP.com [27]

Automatic matches of the figure's words to Homo sapiens gene names (unchecked): CD86, CD28, CD80, APCS, MTOR
